Target: VCPIP1
Organism: Homo sapiens
Identifier: Q96JH7
Protein name: Deubiquitinating protein VCPIP1

Regulation collected from pathway and interaction resources:
CDK1 (Cyclin-dependent kinase 1) inhibits VCPIP1 [PhosphoSite, REACH, RLIMS-P, Reactome, SIGNOR, Sparser, iPTMnet; PMID 23500464, 25904330]
AR (Androgen receptor) regulates transcription of VCPIP1 [HTRIdb; PMID 20610535]
FOXP3 (Forkhead box protein P3) regulates transcription of VCPIP1 [HTRIdb; PMID 20554955]
Phosphorylation at Thr761 by CDK1 [PhosphoSite, REACH, SIGNOR, Sparser; PMID 23500464]
Phosphorylation at Ser768 by CDK1 [PhosphoSite, REACH, RLIMS-P, SIGNOR, Sparser; PMID 23500464]

Intercellular roles and location: intracellular